T-2 toxin biosynthesis (MetaCyc pathway; reactions matched in BKMS-react)

-  (EC 1.14.14): calonectrin + reduced [NADPH-hemoprotein reductase] + dioxygen = 3,15-diacetoxyscirpenol + oxidized [NADPH-hemoprotein reductase] + H2O
   note: natural substrates, generic, protein
   ids: MetaCyc RXN-17038
-  (EC 1.14.14): 3,4,15-triacetoxyscirpenol + reduced [NADPH-hemoprotein reductase] + dioxygen = 3-acetylneosolaniol + oxidized [NADPH-hemoprotein reductase] + H2O
   note: natural substrates, generic, protein
   ids: MetaCyc RXN-17040
-  (EC 2.3.1): 3,15-diacetoxyscirpenol + acetyl-CoA = 3,4,15-triacetoxyscirpenol + coenzyme A
   note: natural substrates
   ids: MetaCyc RXN-17039
-  (EC 2.3.1): 3-acetylneosolaniol + 3-methylbutanoyl-CoA = 3-acetyl T-2 toxin + coenzyme A
   note: natural substrates
   ids: MetaCyc RXN-17041
-  (EC 3.1.1): 3-acetyl T-2 toxin + H2O = T-2 toxin + acetate + H+
   note: natural substrates
   ids: MetaCyc RXN-17042
Gene names in square brackets are Swiss-Prot proteins with that EC number.